MNXR162704: Sphingomyelin Synthase, Formation of Sm (D18:1/20:1)

Reaction: Ceramide (homo sapiens) + phosphatidylcholine(1+) = Diacylglycerol (homo sapiens) + Sm (D18:1/20:1), Sphingomyelin
Not balanced or not checked.

The same reaction in each source database:
- BiGG SMS8 (Sphingomyelin Synthase, Formation of Sm (D18:1/20:1)): Diacylglycerol (homo sapiens) + Sm (D18:1/20:1), Sphingomyelin = Ceramide (homo sapiens) + Phosphatidylcholine (homo sapiens)
